Reaction: ethylene glycol + terephthalate = 4-[(2-hydroxyethoxy)carbonyl]benzoate + H2O
Not balanced or not checked.

The same reaction in each source database:
- KEGG: 4-(2-Hydroxyethoxycarbonyl)benzoate + H2O <=> Terephthalate + Ethylene glycol
- MetaCyc: 4-[(2-hydroxyethoxy)carbonyl]benzoate + H2O => terephthalate + ethylene glycol + H+
- Rhea: 4-[(2-hydroxyethoxy)carbonyl]benzoate + H2O = terephthalate + ethylene glycol + H(+)
- SABIO-RK: H2O + Mono(2-hydroxyethyl) terephthalate = Glycol + Terephthalate
- ModelSEED: H2O + 4-[(2-hydroxyethoxy)carbonyl]benzoate = H+ + 1,2-Ethanediol + Terephthalate

Names: 4-[(2-hydroxyethoxy)carbonyl]benzoate acylhydrolase; mono(ethylene terephthalate) hydrolase
EC numbers: 3.1.1.102 (mono(ethylene terephthalate) hydrolase)
Source identifiers: KEGG R11541, MetaCyc RXN-17826, Rhea 49532, SABIO-RK 15856, ModelSEED rxn41608
MetaNetX MNXR114834
